Glutamate excitotoxicity via NMDA receptors in AD
Alzheimer’s Disease: From Molecular Mechanisms to Promising Therapeutic Strategies. Anna V. Ivanova, et al. Int J Mol Sci. 2025 Oct;26(19). PMC12524813, F7

Mechanism of glutamate excitotoxicity via NMDA receptors in AD. The diagram compares NMDA receptor function under physiological and AD conditions. Solid arrows represent ion fluxes and direct activation, while dashed arrows indicate multi-step signaling pathways leading to downstream effects. Under physiological conditions (left), NMDA receptor activation is regulated by magnesium (Mg2+) blockade, allowing controlled calcium (Ca2+) influx essential for synaptic plasticity and learning. In AD (right), chronic glutamate exposure and membrane depolarization lead to persistent Mg2+ displacement from the NMDA receptor channel. This results in receptor overactivation and uncontrolled Ca2+ influx. The sustained elevation of intracellular Ca2+ triggers downstream signaling cascades that activate necrotic and apoptotic pathways, culminating in permanent excitotoxic damage, synaptic loss, and neuronal death—key events in AD-associated neurodegeneration
